Reaction: Phosphatidylglycerol (dioctadec-6-9-12-15-tetraenoyl, n-C18 4) + phosphate = Phosphatidylglycerophosphate (dioctadec-6-9-12-15-tetraenoyl, n-C18 4) + H2O
Not balanced or not checked.
Compounds:
- Phosphatidylglycerol (dioctadec-6-9-12-15-tetraenoyl, n-C18 4) (MNXM147280; biggM:pg184_6_9_12_15)
- phosphate (MNXM9; chebi:43474), HO4P, charge -2, SMILES [H]OP(=O)([O-])[O-]
- Phosphatidylglycerophosphate (dioctadec-6-9-12-15-tetraenoyl, n-C18 4) (MNXM148429; biggM:pgp184_6_9_12_15)
- H2O (WATER; mnx:WATER), H2O, charge 0, SMILES [H]O[H]

The same reaction in each source database:
- BiGG: Phosphate + Phosphatidylglycerol (dioctadec-6-9-12-15-tetraenoyl, n-C18 4) = H2O H2O + Phosphatidylglycerophosphate (dioctadec-6-9-12-15-tetraenoyl, n-C18 4)

Names: Phosphatidylglycerol phosphate phosphatase (n-C18 4)

Source identifiers: BiGG PGPP184_6_9_12_15
MetaNetX MNXR102574
